Plgrkt (MGI:MGI:1915009)
Organism: Mus musculus
Type: Gene Ontology causal activity model

Annotated activities:
- Plgrkt acts causally upstream of or within positive regulation of plasminogen activation [PMID 19897580]
- Plgrkt has protein binding [PMID 19897580]
Other statements:
- Plgrkt (located in mitochondrion) [PMID 18614015]
- Plgrkt (located in plasma membrane) [PMID 19897580]